perfluorooctane sulfonic acid (part 23 of 39)
Mus musculus, Comparative Toxicogenomics Database, MeSH C076994

- [perfluorooctane sulfonic acid co-treated with Pectins] results in increased expression of NRG1 mRNA (PMID 36331819)
- [perfluorooctane sulfonic acid co-treated with Cellulose] results in increased expression of NRG4 mRNA (PMID 36331819)
- [perfluorooctane sulfonic acid co-treated with Pectins] results in decreased expression of NRN1 mRNA (PMID 36331819)
- [perfluorooctane sulfonic acid co-treated with Cellulose] results in decreased expression of NRP1 mRNA (PMID 36331819)
- [perfluorooctane sulfonic acid co-treated with Pectins] results in decreased expression of NRP1 mRNA (PMID 36331819)
- [perfluorooctane sulfonic acid co-treated with Inulin] results in increased expression of NRP2 mRNA (PMID 36331819)
- [perfluorooctane sulfonic acid co-treated with Inulin] results in decreased expression of NRXN1 mRNA (PMID 36331819)
- [perfluorooctane sulfonic acid co-treated with Cellulose] results in decreased expression of NSD3 mRNA (PMID 36331819)
- [perfluorooctane sulfonic acid co-treated with Inulin] results in decreased expression of NSD3 mRNA (PMID 36331819)
- [perfluorooctane sulfonic acid co-treated with Pectins] results in decreased expression of NSD3 mRNA (PMID 36331819)
- [perfluorooctane sulfonic acid co-treated with Inulin] results in increased expression of NSDHL mRNA (PMID 36331819)
- [perfluorooctane sulfonic acid co-treated with Cellulose] results in increased expression of NSFL1C mRNA (PMID 36331819)
- [perfluorooctane sulfonic acid co-treated with Cellulose] results in increased expression of NSMCE1 mRNA (PMID 36331819)
- [perfluorooctane sulfonic acid co-treated with Inulin] results in increased expression of NSMCE1 mRNA (PMID 36331819)
- [perfluorooctane sulfonic acid co-treated with Pectins] results in increased expression of NSMCE1 mRNA (PMID 36331819)
- [perfluorooctane sulfonic acid co-treated with Cellulose] results in decreased expression of NSMF mRNA (PMID 36331819)
- [perfluorooctane sulfonic acid co-treated with Inulin] results in decreased expression of NSMF mRNA (PMID 36331819)
- [perfluorooctane sulfonic acid co-treated with Pectins] results in decreased expression of NSMF mRNA (PMID 36331819)
- [perfluorooctane sulfonic acid co-treated with Cellulose] results in increased expression of NT5C3B mRNA (PMID 36331819)
- [perfluorooctane sulfonic acid co-treated with Inulin] results in increased expression of NT5DC1 mRNA (PMID 36331819)
- [perfluorooctane sulfonic acid co-treated with Pectins] results in increased expression of NT5DC1 mRNA (PMID 36331819)
- [perfluorooctane sulfonic acid co-treated with Cellulose] results in increased expression of NT5E mRNA (PMID 36331819)
- [perfluorooctane sulfonic acid co-treated with Pectins] results in increased expression of NT5E mRNA (PMID 36331819)
- [perfluorooctane sulfonic acid co-treated with Pectins] results in increased expression of NTM mRNA (PMID 36331819)
- [perfluorooctane sulfonic acid co-treated with Cellulose] results in increased expression of NTMT1 mRNA (PMID 36331819)
- [perfluorooctane sulfonic acid co-treated with Pectins] results in increased expression of NTMT1 mRNA (PMID 36331819)
- [perfluorooctane sulfonic acid co-treated with Cellulose] results in decreased expression of NTN1 mRNA (PMID 36331819)
- [perfluorooctane sulfonic acid co-treated with Inulin] results in decreased expression of NTN1 mRNA (PMID 36331819)
- [perfluorooctane sulfonic acid co-treated with Cellulose] results in increased expression of NTN4 mRNA (PMID 36331819)
- [perfluorooctane sulfonic acid co-treated with Cellulose] results in increased expression of NTPCR mRNA (PMID 36331819)
- [perfluorooctane sulfonic acid co-treated with Pectins] results in increased expression of NTPCR mRNA (PMID 36331819)
- [perfluorooctane sulfonic acid co-treated with Inulin] results in increased expression of NTRK1 mRNA (PMID 36331819)
- [perfluorooctane sulfonic acid co-treated with Inulin] results in decreased expression of NTRK2 mRNA (PMID 36331819)
- [perfluorooctane sulfonic acid co-treated with Cellulose] results in decreased expression of NUAK2 mRNA (PMID 36331819)
- [perfluorooctane sulfonic acid co-treated with Pectins] results in decreased expression of NUAK2 mRNA (PMID 36331819)
- [perfluorooctane sulfonic acid co-treated with Cellulose] results in increased expression of NUDCD2 mRNA (PMID 36331819)
- [perfluorooctane sulfonic acid co-treated with Inulin] results in increased expression of NUDCD2 mRNA (PMID 36331819)
- [perfluorooctane sulfonic acid co-treated with Pectins] results in increased expression of NUDCD2 mRNA (PMID 36331819)
- [perfluorooctane sulfonic acid co-treated with Inulin] results in increased expression of NUDT10 mRNA (PMID 36331819)
- [perfluorooctane sulfonic acid co-treated with Cellulose] results in increased expression of NUDT14 mRNA (PMID 36331819)
- [perfluorooctane sulfonic acid co-treated with Pectins] results in increased expression of NUDT16 mRNA (PMID 36331819)
- [perfluorooctane sulfonic acid co-treated with Cellulose] results in increased expression of NUDT19 mRNA (PMID 36331819)
- [perfluorooctane sulfonic acid co-treated with Pectins] results in increased expression of NUDT19 mRNA (PMID 36331819)
- [perfluorooctane sulfonic acid co-treated with Cellulose] results in increased expression of NUDT2 mRNA (PMID 36331819)
- [perfluorooctane sulfonic acid co-treated with Pectins] results in increased expression of NUDT2 mRNA (PMID 36331819)
- [perfluorooctane sulfonic acid co-treated with Pectins] results in increased expression of NUDT21 mRNA (PMID 36331819)
- [perfluorooctane sulfonic acid co-treated with Cellulose] results in increased expression of NUDT4 mRNA (PMID 36331819)
- [perfluorooctane sulfonic acid co-treated with Pectins] results in increased expression of NUDT4 mRNA (PMID 36331819)
- [perfluorooctane sulfonic acid co-treated with Cellulose] results in increased expression of NUDT5 mRNA (PMID 36331819)
- [perfluorooctane sulfonic acid co-treated with Pectins] results in increased expression of NUDT5 mRNA (PMID 36331819)
- [perfluorooctane sulfonic acid co-treated with Cellulose] results in decreased expression of NUDT7 mRNA (PMID 36331819)
- [perfluorooctane sulfonic acid co-treated with Inulin] results in decreased expression of NUDT7 mRNA (PMID 36331819)
- [perfluorooctane sulfonic acid co-treated with Pectins] results in decreased expression of NUDT7 mRNA (PMID 36331819)
- [perfluorooctane sulfonic acid co-treated with Inulin] results in decreased expression of NUF2 mRNA (PMID 36331819)
- [perfluorooctane sulfonic acid co-treated with Cellulose] results in increased expression of NUFIP1 mRNA (PMID 36331819)
- [perfluorooctane sulfonic acid co-treated with Cellulose] results in decreased expression of NUMA1 mRNA (PMID 36331819)
- [perfluorooctane sulfonic acid co-treated with Inulin] results in decreased expression of NUMB mRNA (PMID 36331819)
- [perfluorooctane sulfonic acid co-treated with Pectins] results in decreased expression of NUP153 mRNA (PMID 36331819)
- [perfluorooctane sulfonic acid co-treated with Inulin] results in decreased expression of NUP214 mRNA (PMID 36331819)
- [perfluorooctane sulfonic acid co-treated with Cellulose] results in increased expression of NUP43 mRNA (PMID 36331819)
- [perfluorooctane sulfonic acid co-treated with Inulin] results in increased expression of NUP43 mRNA (PMID 36331819)
- [perfluorooctane sulfonic acid co-treated with Pectins] results in decreased expression of NUP62 mRNA (PMID 36331819)
- [perfluorooctane sulfonic acid co-treated with Pectins] results in decreased expression of NUP62CL mRNA (PMID 36331819)
- [perfluorooctane sulfonic acid co-treated with Cellulose] results in increased expression of NUP93 mRNA (PMID 36331819)
- [perfluorooctane sulfonic acid co-treated with Pectins] results in decreased expression of NUP93 mRNA (PMID 36331819)
- [perfluorooctane sulfonic acid co-treated with Cellulose] results in increased expression of NUPR1 mRNA (PMID 36331819)
- [perfluorooctane sulfonic acid co-treated with Pectins] results in increased expression of NUS1 mRNA (PMID 36331819)
- [perfluorooctane sulfonic acid co-treated with Cellulose] results in increased expression of NUSAP1 mRNA (PMID 36331819)
- [perfluorooctane sulfonic acid co-treated with Pectins] results in increased expression of NUSAP1 mRNA (PMID 36331819)
- [perfluorooctane sulfonic acid co-treated with Cellulose] results in increased expression of NUTF2 mRNA (PMID 36331819)
- [perfluorooctane sulfonic acid co-treated with Inulin] results in increased expression of NUTF2 mRNA (PMID 36331819)
- [perfluorooctane sulfonic acid co-treated with Cellulose] results in decreased expression of NXPE2 mRNA (PMID 36331819)
- [perfluorooctane sulfonic acid co-treated with Cellulose] results in decreased expression of OAF mRNA (PMID 36331819)
- [perfluorooctane sulfonic acid co-treated with Inulin] results in decreased expression of OAS1A mRNA (PMID 36331819)
- [perfluorooctane sulfonic acid co-treated with Inulin] results in decreased expression of OASL2 mRNA (PMID 36331819)
- [perfluorooctane sulfonic acid co-treated with Cellulose] results in decreased expression of OAZ1 mRNA (PMID 36331819)
- [perfluorooctane sulfonic acid co-treated with Cellulose] results in decreased expression of OAZ1-PS mRNA (PMID 36331819)
- [perfluorooctane sulfonic acid co-treated with Pectins] results in decreased expression of OBOX4-PS1 mRNA (PMID 36331819)
- [perfluorooctane sulfonic acid co-treated with Cellulose] results in decreased expression of OBP2A mRNA (PMID 36331819)
- [perfluorooctane sulfonic acid co-treated with Pectins] results in decreased expression of OBP2A mRNA (PMID 36331819)
- [perfluorooctane sulfonic acid co-treated with Inulin] results in decreased expression of OBSL1 mRNA (PMID 36331819)
- [perfluorooctane sulfonic acid co-treated with Inulin] results in increased expression of OCIAD2 mRNA (PMID 36331819)
- [perfluorooctane sulfonic acid co-treated with Pectins] results in increased expression of OCIAD2 mRNA (PMID 36331819)
- Matrix Metalloproteinase Inhibitors inhibits the reaction [perfluorooctane sulfonic acid results in decreased expression of OCLN protein] (PMID 27818224)
- SB 203580 inhibits the reaction [perfluorooctane sulfonic acid results in decreased expression of OCLN protein] (PMID 23761298, 27818224)
- [perfluorooctane sulfonic acid co-treated with Cellulose] results in decreased expression of OCSTAMP mRNA (PMID 36331819)
- [perfluorooctane sulfonic acid co-treated with Pectins] results in decreased expression of OCSTAMP mRNA (PMID 36331819)
- [perfluorooctane sulfonic acid co-treated with Cellulose] results in increased expression of ODF2L mRNA (PMID 36331819)
- [perfluorooctane sulfonic acid co-treated with Cellulose] results in increased expression of ODR4 mRNA (PMID 36331819)
- [perfluorooctane sulfonic acid co-treated with Inulin] results in increased expression of ODR4 mRNA (PMID 36331819)
- [perfluorooctane sulfonic acid co-treated with Pectins] results in increased expression of ODR4 mRNA (PMID 36331819)
- [perfluorooctane sulfonic acid co-treated with Cellulose] results in increased expression of OFD1 mRNA (PMID 36331819)
- [perfluorooctane sulfonic acid co-treated with Inulin] results in decreased expression of OGDH mRNA (PMID 36331819)
- [perfluorooctane sulfonic acid co-treated with Inulin] results in increased expression of OGFOD2 mRNA (PMID 36331819)
- [perfluorooctane sulfonic acid co-treated with Cellulose] results in decreased expression of OGFR mRNA (PMID 36331819)
- [perfluorooctane sulfonic acid co-treated with Pectins] results in decreased expression of OGFR mRNA (PMID 36331819)
- [perfluorooctane sulfonic acid co-treated with Cellulose] results in decreased expression of OGT mRNA (PMID 36331819)
- [perfluorooctane sulfonic acid co-treated with Inulin] results in decreased expression of OGT mRNA (PMID 36331819)
- [perfluorooctane sulfonic acid co-treated with Cellulose] results in increased expression of OIP5 mRNA (PMID 36331819)
- [perfluorooctane sulfonic acid co-treated with Pectins] results in increased expression of OIP5 mRNA (PMID 36331819)
- [perfluorooctane sulfonic acid co-treated with Inulin] results in increased expression of OLA1 mRNA (PMID 36331819)
- [perfluorooctane sulfonic acid co-treated with Cellulose] results in increased expression of OLFM2 mRNA (PMID 36331819)
- [perfluorooctane sulfonic acid co-treated with Inulin] results in increased expression of OLFML1 mRNA (PMID 36331819)
- [perfluorooctane sulfonic acid co-treated with Inulin] results in decreased expression of OLFML2A mRNA (PMID 36331819)
- [perfluorooctane sulfonic acid co-treated with Inulin] results in decreased expression of OLFML3 mRNA (PMID 36331819)
- [perfluorooctane sulfonic acid co-treated with Cellulose] results in decreased expression of OLIG1 mRNA (PMID 36331819)
- [perfluorooctane sulfonic acid co-treated with Inulin] results in decreased expression of OLIG1 mRNA (PMID 36331819)
- [perfluorooctane sulfonic acid co-treated with Pectins] results in decreased expression of OLIG1 mRNA (PMID 36331819)
- [perfluorooctane sulfonic acid co-treated with Cellulose] results in decreased expression of OMD mRNA (PMID 36331819)
- [perfluorooctane sulfonic acid co-treated with Cellulose] results in decreased expression of ONECUT1 mRNA (PMID 36331819)
- [perfluorooctane sulfonic acid co-treated with Cellulose] results in decreased expression of ONECUT2 mRNA (PMID 36331819)
- [perfluorooctane sulfonic acid co-treated with Inulin] results in decreased expression of ONECUT2 mRNA (PMID 36331819)
- [perfluorooctane sulfonic acid co-treated with Cellulose] results in decreased expression of OPA1 mRNA (PMID 36331819)
- [perfluorooctane sulfonic acid co-treated with Pectins] results in increased expression of OPHN1 mRNA (PMID 36331819)
- [perfluorooctane sulfonic acid co-treated with Cellulose] results in increased expression of OPTC mRNA (PMID 36331819)
- [perfluorooctane sulfonic acid co-treated with Cellulose] results in decreased expression of OPTN mRNA (PMID 36331819)
- [Dietary Fats co-treated with perfluorooctane sulfonic acid] results in decreased expression of OR4K15C mRNA (PMID 33483757)
- [perfluorooctane sulfonic acid co-treated with Cellulose] results in decreased expression of OR5M3B mRNA (PMID 36331819)
- [perfluorooctane sulfonic acid co-treated with Pectins] results in decreased expression of OR5M3B mRNA (PMID 36331819)
- [perfluorooctane sulfonic acid co-treated with Cellulose] results in decreased expression of OR5M9 mRNA (PMID 36331819)
- [perfluorooctane sulfonic acid co-treated with Cellulose] results in increased expression of ORC2 mRNA (PMID 36331819)
- [perfluorooctane sulfonic acid co-treated with Inulin] results in increased expression of ORC4 mRNA (PMID 36331819)
- [perfluorooctane sulfonic acid co-treated with Inulin] results in increased expression of ORM1 mRNA (PMID 36331819)
- [perfluorooctane sulfonic acid co-treated with Cellulose] results in increased expression of ORM2 mRNA (PMID 36331819)
- [perfluorooctane sulfonic acid co-treated with Inulin] results in increased expression of ORM2 mRNA (PMID 36331819)
- [perfluorooctane sulfonic acid co-treated with Pectins] results in increased expression of ORM2 mRNA (PMID 36331819)
- [perfluorooctane sulfonic acid co-treated with Cellulose] results in increased expression of ORM3 mRNA (PMID 36331819)
- [perfluorooctane sulfonic acid co-treated with Inulin] results in increased expression of ORM3 mRNA (PMID 36331819)
- [perfluorooctane sulfonic acid co-treated with Pectins] results in increased expression of ORM3 mRNA (PMID 36331819)
- [perfluorooctane sulfonic acid co-treated with Cellulose] results in decreased expression of ORMDL2 mRNA (PMID 36331819)
- [perfluorooctane sulfonic acid co-treated with Cellulose] results in decreased expression of OS9 mRNA (PMID 36331819)
- [perfluorooctane sulfonic acid co-treated with Inulin] results in decreased expression of OS9 mRNA (PMID 36331819)
- [perfluorooctane sulfonic acid co-treated with Cellulose] results in increased expression of OSBP2 mRNA (PMID 36331819)
- [perfluorooctane sulfonic acid co-treated with Cellulose] results in decreased expression of OSBPL1A mRNA (PMID 36331819)
- [perfluorooctane sulfonic acid co-treated with Cellulose] results in increased expression of OSBPL3 mRNA (PMID 36331819)
- [perfluorooctane sulfonic acid co-treated with Pectins] results in increased expression of OSBPL3 mRNA (PMID 36331819)
- [perfluorooctane sulfonic acid co-treated with Cellulose] results in decreased expression of OSBPL8 mRNA (PMID 36331819)
- [perfluorooctane sulfonic acid co-treated with Pectins] results in decreased expression of OSER1 mRNA (PMID 36331819)
- [perfluorooctane sulfonic acid co-treated with Cellulose] results in increased expression of OSGEP mRNA (PMID 36331819)
- [perfluorooctane sulfonic acid co-treated with Cellulose] results in decreased expression of OSGIN1 mRNA (PMID 36331819)
- [perfluorooctane sulfonic acid co-treated with Inulin] results in decreased expression of OSGIN1 mRNA (PMID 36331819)
- [perfluorooctane sulfonic acid co-treated with Pectins] results in decreased expression of OSGIN1 mRNA (PMID 36331819)
- [perfluorooctane sulfonic acid co-treated with Cellulose] results in increased expression of OST4 mRNA (PMID 36331819)
- [perfluorooctane sulfonic acid co-treated with Inulin] results in increased expression of OST4 mRNA (PMID 36331819)
- [perfluorooctane sulfonic acid co-treated with Pectins] results in increased expression of OST4 mRNA (PMID 36331819)
- [perfluorooctane sulfonic acid co-treated with Cellulose] results in increased expression of OSTF1 mRNA (PMID 36331819)
- [perfluorooctane sulfonic acid co-treated with Inulin] results in decreased expression of OSTM1 mRNA (PMID 36331819)
- [perfluorooctane sulfonic acid co-treated with Cellulose] results in decreased expression of OTUD7B mRNA (PMID 36331819)
- [perfluorooctane sulfonic acid co-treated with Inulin] results in decreased expression of OTUD7B mRNA (PMID 36331819)
- [perfluorooctane sulfonic acid co-treated with Pectins] results in decreased expression of OTUD7B mRNA (PMID 36331819)
- [perfluorooctane sulfonic acid co-treated with Pectins] results in decreased expression of OTULIN mRNA (PMID 36331819)
- [perfluorooctane sulfonic acid co-treated with Inulin] results in increased expression of OVOL3 mRNA (PMID 36331819)
- [perfluorooctane sulfonic acid co-treated with Inulin] results in increased expression of OXLD1 mRNA (PMID 36331819)
- [perfluorooctane sulfonic acid co-treated with Pectins] results in increased expression of OXLD1 mRNA (PMID 36331819)
- [perfluorooctane sulfonic acid co-treated with Cellulose] results in decreased expression of OXR1 mRNA (PMID 36331819)
- [perfluorooctane sulfonic acid co-treated with Cellulose] results in increased expression of P2RX4 mRNA (PMID 36331819)
- [perfluorooctane sulfonic acid co-treated with Inulin] results in increased expression of P2RX4 mRNA (PMID 36331819)
- [perfluorooctane sulfonic acid co-treated with Pectins] results in increased expression of P2RX4 mRNA (PMID 36331819)
- [perfluorooctane sulfonic acid co-treated with Cellulose] results in increased expression of P2RY13 mRNA (PMID 36331819)
- [perfluorooctane sulfonic acid co-treated with Cellulose] results in increased expression of P2RY14 mRNA (PMID 36331819)
- [perfluorooctane sulfonic acid co-treated with Inulin] results in increased expression of P2RY14 mRNA (PMID 36331819)
- [perfluorooctane sulfonic acid co-treated with Pectins] results in increased expression of P2RY14 mRNA (PMID 36331819)
- [perfluorooctane sulfonic acid co-treated with Cellulose] results in decreased expression of P2RY4 mRNA (PMID 36331819)
- [perfluorooctane sulfonic acid co-treated with Inulin] results in decreased expression of P3H1 mRNA (PMID 36331819)
- [perfluorooctane sulfonic acid co-treated with Pectins] results in decreased expression of P3H1 mRNA (PMID 36331819)
- [perfluorooctane sulfonic acid co-treated with Pectins] results in decreased expression of P4HA1 mRNA (PMID 36331819)
- [perfluorooctane sulfonic acid co-treated with Cellulose] results in increased expression of P4HA2 mRNA (PMID 36331819)
- [perfluorooctane sulfonic acid co-treated with Cellulose] results in increased expression of PABPC1 mRNA (PMID 36331819)
- [perfluorooctane sulfonic acid co-treated with Cellulose] results in increased expression of PACRG mRNA (PMID 36331819)
- [perfluorooctane sulfonic acid co-treated with Pectins] results in increased expression of PACS2 mRNA (PMID 36331819)
- [perfluorooctane sulfonic acid co-treated with Cellulose] results in increased expression of PACSIN2 mRNA (PMID 36331819)
- [perfluorooctane sulfonic acid co-treated with Pectins] results in increased expression of PACSIN2 mRNA (PMID 36331819)
- [perfluorooctane sulfonic acid co-treated with Inulin] results in decreased expression of PAFAH1B1 mRNA (PMID 36331819)
- [perfluorooctane sulfonic acid co-treated with Pectins] results in decreased expression of PAFAH1B1 mRNA (PMID 36331819)
- [perfluorooctane sulfonic acid co-treated with Cellulose] results in increased expression of PAFAH2 mRNA (PMID 36331819)
- [perfluorooctane sulfonic acid co-treated with Inulin] results in increased expression of PAFAH2 mRNA (PMID 36331819)
- [perfluorooctane sulfonic acid co-treated with Pectins] results in increased expression of PAFAH2 mRNA (PMID 36331819)
- [perfluorooctane sulfonic acid co-treated with Cellulose] results in decreased expression of PAICS mRNA (PMID 36331819)
- [perfluorooctane sulfonic acid co-treated with Cellulose] results in increased expression of PAK1 mRNA (PMID 36331819)
- [perfluorooctane sulfonic acid co-treated with Pectins] results in increased expression of PAK1 mRNA (PMID 36331819)
- [perfluorooctane sulfonic acid co-treated with Cellulose] results in increased expression of PAK1IP1 mRNA (PMID 36331819)
- [perfluorooctane sulfonic acid co-treated with Cellulose] results in decreased expression of PALD1 mRNA (PMID 36331819)
- [perfluorooctane sulfonic acid co-treated with Pectins] results in decreased expression of PALD1 mRNA (PMID 36331819)
- [perfluorooctane sulfonic acid co-treated with Cellulose] results in increased expression of PALMD mRNA (PMID 36331819)
- [perfluorooctane sulfonic acid co-treated with Pectins] results in increased expression of PALMD mRNA (PMID 36331819)
- [perfluorooctane sulfonic acid co-treated with Inulin] results in decreased expression of PAMR1 mRNA (PMID 36331819)
- [perfluorooctane sulfonic acid co-treated with Cellulose] results in decreased expression of PANK3 mRNA (PMID 36331819)
- [perfluorooctane sulfonic acid co-treated with Cellulose] results in decreased expression of PAPD5 mRNA (PMID 36331819)
- [perfluorooctane sulfonic acid co-treated with Cellulose] results in increased expression of PAPLN mRNA (PMID 36331819)
- [perfluorooctane sulfonic acid co-treated with Cellulose] results in increased expression of PAPSS2 mRNA (PMID 36331819)
- [perfluorooctane sulfonic acid co-treated with Inulin] results in increased expression of PAPSS2 mRNA (PMID 36331819)
- [perfluorooctane sulfonic acid co-treated with Pectins] results in increased expression of PAPSS2 mRNA (PMID 36331819)
- [perfluorooctane sulfonic acid co-treated with Cellulose] results in decreased expression of PAQR3 mRNA (PMID 36331819)
- [perfluorooctane sulfonic acid co-treated with Inulin] results in decreased expression of PAQR3 mRNA (PMID 36331819)
- [perfluorooctane sulfonic acid co-treated with Pectins] results in decreased expression of PAQR3 mRNA (PMID 36331819)
- [perfluorooctane sulfonic acid co-treated with Cellulose] results in decreased expression of PAQR6 mRNA (PMID 36331819)
- [perfluorooctane sulfonic acid co-treated with Cellulose] results in decreased expression of PAQR7 mRNA (PMID 36331819)
- [perfluorooctane sulfonic acid co-treated with Cellulose] results in decreased expression of PAQR9 mRNA (PMID 36331819)
- [perfluorooctane sulfonic acid co-treated with Inulin] results in decreased expression of PAQR9 mRNA (PMID 36331819)
- [perfluorooctane sulfonic acid co-treated with Pectins] results in decreased expression of PAQR9 mRNA (PMID 36331819)
- [perfluorooctane sulfonic acid co-treated with Cellulose] results in decreased expression of PARG mRNA (PMID 36331819)
- [perfluorooctane sulfonic acid co-treated with Cellulose] results in increased expression of PARK7 mRNA (PMID 36331819)
- [perfluorooctane sulfonic acid co-treated with Inulin] results in increased expression of PARK7 mRNA (PMID 36331819)
- [perfluorooctane sulfonic acid co-treated with Cellulose] results in increased expression of PARL mRNA (PMID 36331819)
- [perfluorooctane sulfonic acid co-treated with Inulin] results in increased expression of PARP10 mRNA (PMID 36331819)
- [perfluorooctane sulfonic acid co-treated with Cellulose] results in decreased expression of PARP14 mRNA (PMID 36331819)
- [perfluorooctane sulfonic acid co-treated with Inulin] results in decreased expression of PARP14 mRNA (PMID 36331819)
- [perfluorooctane sulfonic acid co-treated with Pectins] results in decreased expression of PARP14 mRNA (PMID 36331819)
- [perfluorooctane sulfonic acid co-treated with Cellulose] results in increased expression of PARP4 mRNA (PMID 36331819)
- [perfluorooctane sulfonic acid co-treated with Cellulose] results in decreased expression of PARP6 mRNA (PMID 36331819)
- [perfluorooctane sulfonic acid co-treated with Inulin] results in decreased expression of PARP8 mRNA (PMID 36331819)
- [perfluorooctane sulfonic acid co-treated with Cellulose] results in decreased expression of PARP9 mRNA (PMID 36331819)
- [perfluorooctane sulfonic acid co-treated with Pectins] results in decreased expression of PARP9 mRNA (PMID 36331819)
- [perfluorooctane sulfonic acid co-treated with Cellulose] results in increased expression of PARPBP mRNA (PMID 36331819)
- [perfluorooctane sulfonic acid co-treated with Cellulose] results in decreased expression of PARVA mRNA (PMID 36331819)
- [perfluorooctane sulfonic acid co-treated with Cellulose] results in decreased expression of PBRM1 mRNA (PMID 36331819)
- [perfluorooctane sulfonic acid co-treated with Inulin] results in decreased expression of PBXIP1 mRNA (PMID 36331819)
- [perfluorooctane sulfonic acid co-treated with Cellulose] results in increased expression of PCBD1 mRNA (PMID 36331819)
- [perfluorooctane sulfonic acid co-treated with Inulin] results in increased expression of PCBD1 mRNA (PMID 36331819)
- [perfluorooctane sulfonic acid co-treated with Cellulose] results in increased expression of PCBP1 mRNA (PMID 36331819)
- [perfluorooctane sulfonic acid co-treated with Inulin] results in increased expression of PCCA mRNA (PMID 36331819)
- [perfluorooctane sulfonic acid co-treated with Pectins] results in increased expression of PCCA mRNA (PMID 36331819)
- [perfluorooctane sulfonic acid co-treated with Cellulose] results in decreased expression of PCCB mRNA (PMID 36331819)
- [perfluorooctane sulfonic acid co-treated with Cellulose] results in decreased expression of PCDH1 mRNA (PMID 36331819)
- [perfluorooctane sulfonic acid co-treated with Inulin] results in decreased expression of PCDH1 mRNA (PMID 36331819)
- [perfluorooctane sulfonic acid co-treated with Pectins] results in decreased expression of PCDH1 mRNA (PMID 36331819)
- [perfluorooctane sulfonic acid co-treated with Pectins] results in increased expression of PCDH17 mRNA (PMID 36331819)
- [perfluorooctane sulfonic acid co-treated with Inulin] results in decreased expression of PCDH7 mRNA (PMID 36331819)
- [perfluorooctane sulfonic acid co-treated with Cellulose] results in decreased expression of PCDHB18 mRNA (PMID 36331819)
- [perfluorooctane sulfonic acid co-treated with Pectins] results in decreased expression of PCDHGC3 mRNA (PMID 36331819)
- [perfluorooctane sulfonic acid co-treated with Inulin] results in decreased expression of PCF11 mRNA (PMID 36331819)
- [perfluorooctane sulfonic acid co-treated with Inulin] results in decreased expression of PCGF2 mRNA (PMID 36331819)
- [perfluorooctane sulfonic acid co-treated with Cellulose] results in increased expression of PCGF3 mRNA (PMID 36331819)
- [perfluorooctane sulfonic acid co-treated with Inulin] results in increased expression of PCGF3 mRNA (PMID 36331819)
- [perfluorooctane sulfonic acid co-treated with Pectins] results in increased expression of PCGF3 mRNA (PMID 36331819)
- [perfluorooctane sulfonic acid co-treated with Cellulose] results in decreased expression of PCK1 mRNA (PMID 36331819)
- [perfluorooctane sulfonic acid co-treated with Inulin] results in decreased expression of PCK1 mRNA (PMID 36331819)
- [perfluorooctane sulfonic acid co-treated with Cellulose] results in increased expression of PCK2 mRNA (PMID 36331819)
- [perfluorooctane sulfonic acid co-treated with Cellulose] results in decreased expression of PCMT1 mRNA (PMID 36331819)
- [perfluorooctane sulfonic acid co-treated with Cellulose] results in decreased expression of PCMTD1 mRNA (PMID 36331819)
- [perfluorooctane sulfonic acid co-treated with Cellulose] results in decreased expression of PCMTD2 mRNA (PMID 36331819)
- [perfluorooctane sulfonic acid co-treated with Cellulose] results in decreased expression of PCNP mRNA (PMID 36331819)
